MNXR135430: reaction in the MetaNetX namespace

Reaction: diphosphate (MNXM11) + all-trans-heptaprenyl diphosphate (MNXM731634) = all-trans-octaprenyl diphosphate (MNXM1372305) + isopentenyl diphosphate (MNXM83)
Not balanced or not checked.
Compounds:
- diphosphate (MNXM11; chebi:33019), HO7P2, charge -3, SMILES [H]OP(=O)([O-])OP(=O)([O-])[O-]
- all-trans-heptaprenyl diphosphate (MNXM731634; chebi:58206), C35H57O7P2, charge -3, SMILES CC(C)=CCC/C(C)=C/CC/C(C)=C/CC/C(C)=C/CC/C(C)=C/CC/C(C)=C/CC/C(C)=C/COP(=O)([O-])OP(=O)([O-])[O-]
- all-trans-octaprenyl diphosphate (MNXM1372305; chebi:57711), C40H65O7P2, charge -3, SMILES CC(C)=CCC/C(C)=C/CC/C(C)=C/CC/C(C)=C/CC/C(C)=C/CC/C(C)=C/CC/C(C)=C/CC/C(C)=C/COP(=O)([O-])OP(=O)([O-])[O-]
- isopentenyl diphosphate (MNXM83; chebi:128769), C5H9O7P2, charge -3, SMILES C=C(C)CCOP(=O)([O-])OP(=O)([O-])[O-]
EC numbers: 2.5.1.11 (Transferred entry: 2.5.1.84 and 2.5.1.85)

The same reaction in each source database:
- ModelSEED rxn06941: Isopentenyldiphosphate + Farnesylfarnesylgeraniol = PPi + all-trans-Heptaprenyl diphosphate
